SEED subsystem: Hydrogenases

This SS is not complete and is in a process of development. It is not a trivial task to distinguish and to annotate properly all variety of hydrogenases.
Here we are giving a short overview which we use as a guide line in our annotation process.
Thirty sequenced microbial hydrogenases are classified into six classes according to sequence homologies, metal content and physiological function. The first class contains nine H2-uptake membrane-bound NiFe-hydrogenases from eight aerobic, facultative anaerobic and anaerobic bacteria. The second comprises four periplasmic and two membrane-bound H2-uptake NiFe(Se)-hydrogenases from sulphate-reducing bacteria.
The third consists of four periplasmic Fe-hydrogenases from strict anaerobic bacteria. The fourth contains eight methyl-viologen- (MV), factor F420- (F420) or NAD-reducing soluble hydrogenases from methanobacteria and Alcaligenes eutrophusH16. The fifth is the H2-producing labile hydrogenase isoenzyme 3 of Escherichia coli. The sixth class contains two soluble tritium-exchange hydrogenases of cyanobacteria. The results of sequence comparison reveal that the 30 hydrogenases have evolved from at least three different ancestors. While those of class I, II, IV and V hydrogenases are homologous, i.e. sharing the same evolutionary origin, both class III and VI hydrogenases are neither related to each other nor to the other classes. Sequence comparison scores, hierarchical cluster structures and phylogenetic trees show that class II falls into two distinct clusters composed of NiFe- and NiFeSe-hydrogenases, respectively. These results also reveal that class IV comprises three distinct clusters: MV-reducing, F420-reducing and NAD-reducing hydrogenases. Specific signatures of the six classes of hydrogenases as well as some subclusters have been detected. Analyses of motif compositions indicate that all hydrogenases, except those of class VI, must contain some common motifs probably participating in the formation of hydrogen activation domains and electron transfer domains. The regions of hydrogen activation domains are highly conserved and can be divided into two categories. One corresponds to the 'nickel active center' of NiFe(Se)-hydrogenases. It consists of two possible specific nickel-binding motifs, RxCGxCxxxH and DPCxxCxxH, located at the N- and C-termini of so-called large subunits in the dimeric hydrogenases, respectively. The other is the H-cluster of the Fe-hydrogenases. It might comprise three motifs on the C-terminal half of the large subunits. However, the motifs corresponding to the putative electron transfer domains, as well as their polypeptides chains, are poorly or even not at all conserved. They are present essentially on the small subunits in NiFe-hydrogenases. Some of these motifs resemble the typical ferredoxin-like Fe-S cluster binding site.

HybF is homologous to Zn finger protein HypA/HybF (possibly regulating hydrogenase expression).
HypA, hypB-hydrogenase expression/maturation proteins
F420-reducing hydrogenase is homologous to NADH-reducing hydrogenase from Cyanobacteria,NADH-red hydrog. maturation factor occures in F420-hydrogenase related cluster in Magnetospirillum as wel.
HyfB is homologous to Formate hydrogenlyase subunit 3
HyfC is homologous to Formate hydrogenlyase subunit 4
HyfE no homology to any dehydrogenase subunits
HyfG is homologous to Formate hydrogenlyase subunit 5
Hyfh is homologous to Formate hydrogenlyase subunit 6
Coenzyme F420-reducing hydrogenase related protein-probably folate byosynthesis.

C2?-included as a potential candidate for cytochrome subunit of hydrogenase in Desulfovibrio
HyaF=part of HoxQ ??Honology to one of HoxQ termini

Ni,Fe-hydrogenase III large subunit and small subunit and Fe-S hydrogenase conmponents I and II seem to be parts of formate dehydrogenase multisubunit complex (positional clustering).

Useful information to follow while annotating hydrogenases (from Wu LF, Mandrand MA. 1993,Microbial hydrogenases: primary structure, classification, signatures and phylogeny.FEMS Microbiol Rev.10(3-4):243-69. Review.):



Cyanobacteria:
From: Journal of Bacteriology, March 2004, p. 1737-1746, Vol. 186, No. 6 Sustained Photoevolution of Molecular Hydrogen in a Mutant of Synechocystis sp. Strain PCC 6803 Deficient in the Type I NADPH-Dehydrogenase Complex
Laurent Cournac,1 Geneviève Guedeney,1 Gilles Peltier,1 and Paulette M. Vignais2

The Synechocystis reversible hydrogenase is a pentameric [NiFe] enzyme utilizing NAD(P) as a substrate (4, 34). The HoxY and HoxH subunits form the [NiFe]hydrogenase moiety, while three other subunits (HoxU, HoxF, and HoxE), homologous to subunits of complex I of respiratory chains, contain NAD(P), flavin mononucleotide, and FeS binding sites (3, 6, 18, 33, 34; also reviewed in reference 44). Since no hydrogenase activity has been found in a hydrogenase deletion mutant ({Delta}hoxH), it has been concluded that in Synechocystis sp. strain PCC 6803 only the bidirectional HoxEFUYH hydrogenase functions for H2 uptake or H2 production (2).